A human disease entry

Genes:
* SHOX (SHOX homeobox)

Name of this disease: SHOX-related short stature
KEGG disease H00492
Category: Congenital malformation

Isolated short stature, Leri-Weill and Langer syndromes are conditions with growth retardation. Patients also exhibit mesomelic shortening in Leri-Weill and Langer syndromes. These conditions are due to mutations in SHOX gene within the pseudoautosomal regions of sex chromosomes.

Subgroups:
* Isolated short stature
* Langer mesomelic dysplasia
* Leri-Weill dyschondrosteosis

Classification:
* Human diseases in ICD-11 classification > 20 Developmental anomalies > Multiple developmental anomalies or syndromes > LD24  Syndromes with skeletal anomalies as a major feature

Cross-references:
* ICD-11: LD24.A
* MeSH: C564479 C537267 C537119
* OMIM: 300582 249700 127300

References:
* Blaschke RJ and Rappold G. The pseudoautosomal regions, SHOX and disease. Curr Opin Genet Dev 16:233-9 (2006) doi:10.1016/j.gde.2006.04.004
* Leka SK et al. Short stature and dysmorphology associated with defects in the SHOX gene. Hormones (Athens) 5:107-18 (2006) doi:10.14310/horm.2002.11174
* Blaschke RJ and Rappold GA. SHOX in short stature syndromes. Horm Res 55 Suppl 1:21-3 (2001) doi:10.1159/000063458
